GSPT1: pathway-derived functional interactions
Reactome functional interaction network. Organism: Homo sapiens.

- GSPT1 is acted on by [catalysis] N6AMT1, TRMT112.
- GSPT1 is functionally linked, without direction, to [same complex, shared input] CASC3, EIF4A3, EIF4G1, ETF1, FAU, MAGOH, MAGOHB, NCBP1, NCBP2, PABPC1, PPP2CA, PPP2R1A, PPP2R2A, RBM8A, RNPS1, RPL10, RPL10A, RPL11, RPL12, RPL13, RPL13A, RPL14, RPL15, RPL17, RPL18, RPL18A, RPL19, RPL21, RPL22, RPL23, RPL23A, RPL24, RPL26, RPL27, RPL27A, RPL28, RPL29, RPL3, RPL30, RPL31, RPL32, RPL34, RPL35, RPL35A, RPL36, RPL36A, RPL37, RPL37A, RPL38, RPL39, RPL4, RPL41, RPL5, RPL6, RPL7, RPL7A, RPL8, RPL9, RPLP0, RPLP1, RPLP2, RPS10, RPS11, RPS12, RPS13, RPS14, RPS15, RPS15A, RPS16, RPS17, RPS18, RPS19, RPS2, RPS20, RPS21, RPS23, RPS24, RPS25, RPS26, RPS27, RPS27A, RPS28, RPS29, RPS3, RPS3A, RPS4X, RPS4Y1, RPS5, RPS6, RPS7, RPS8, RPS9, RPSA, SMG1, SMG5, SMG6, SMG7, SMG8, SMG9, UBA52, UPF1, UPF2, UPF3A, UPF3B.
- GSPT1 is functionally linked, without direction, to [shared input] DCP1A, PNRC2.